Betaine biosynthesis via choline pathway in Escherichia coli O139:H28 (strain E24377A / ETEC)

Class: Amine and polyamine biosynthesis

Regulator: HTH-type transcriptional regulator BetI, gene betI (EcE24377A_0328), UniProt A7ZI52
  Function: Repressor involved in the biosynthesis of the osmoprotectant glycine betaine. It represses transcription of the choline transporter BetT and the genes of BetAB involved in the synthesis of glycine betaine (By similarity).

Sub-pathway: betaine aldehyde from choline (cytochrome c reductase route)
Step 1 of 1: Oxygen-dependent choline dehydrogenase, gene betA (EcE24377A_0326), UniProt A7ZI50, EC 1.1.99.1, 1.2.1.8
  choline + A = betaine aldehyde + AH2 [RHEA:17433]
  betaine aldehyde + NAD(+) + H2O = glycine betaine + NADH + 2 H(+) [RHEA:15305]
  Cofactors: FAD
  Evidence for the pathway: by sequence model

Sub-pathway: betaine from betaine aldehyde
Step 1 of 1: Betaine aldehyde dehydrogenase, gene betB (EcE24377A_0327), UniProt A7ZI51, EC 1.2.1.8
  betaine aldehyde + NAD(+) + H2O => glycine betaine + NADH + 2 H(+) [RHEA:15305]
  Cofactors: K(+)
  Evidence for the pathway: by sequence model
